Reaction: 2 nitric oxide [side 1] + 2 Ferrocytochrome c6 [side 2] = 2 Ferricytochrome c6 [side 2] + nitrous oxide [side 1] + H2O [side 1]
Not balanced or not checked. Transport between compartments.

The same reaction in each source database:
- BiGG: H2O H2O [cytosol] + Nitrous oxide [cytosol] + 2 Ferricytochrome c6 [lysosome] = 2 H+ [cytosol] + 2 Nitric oxide [cytosol] + 2 Ferrocytochrome c6 [lysosome]

Names: Nitric oxide reductase

Source identifiers: BiGG NORx
MetaNetX MNXR159790
